Possible Mus musculus genes, matched automatically to the figure's text: H2, H9, ci, oh

Caption: (A) Illustration of the major peroxynitrite (ONOO–) biogenesis pathway. ONOO– is generated from the diffusion-controlled reaction between superoxide (O2•–) and nitric oxide (•NO). O2•– could be produced during mitochondrial respiration (oxidative phosphorylation) or by activated NADPH oxidase (NOX). NOX can be activated during cell signaling such as a growth factor binding to a growth factor receptor (GFR). Superoxide dismutase (SOD) can convert O2•– to hydrogen peroxide (H2O2), which can mediate secondary radical (e.g. •OH or –OCl) production. •NO is produced by nitric oxide synthetase (NOS), which is coupled to arginine metabolism. ONOO– is a highly reactive nitrogen species that plays crucial roles in tyrosine nitration, lipid peroxidation, DNA damage, and cell death.(B) Sensing mechanism of pnGFP-Ultra. pnGFP-Ultra has a boronic acid-modified chromophore that can be converted to a phenolate chromophore upon reaction with ONOO–, resulting in a large fluorescence turn-on response.(C) Cartoon representation of pnGFP1.5-Y.Cro (PDB 5F9G) and key residues targeted during pnGFP-Ultra development. Residues identified during directed evolution that increase the brightness and folding of cpsGFP are highlighted as cyan sticks. Residues that tune of the chemoselectivity of pnGFP-Ultra are highlighted as yellow sticks. The chromophore is show in green. The inset box on the right shows the chromophore and its interacting residues. The grey sphere denotes a water molecule. The structure was prepared using Pymol.
Paper: A High-Performance Genetically Encoded Fluorescent Biosensor for Imaging Physiological Peroxynitrite. Zhijie Chen, et al. Cell Chem Biol. ;28(11):1542-1553.e5. PMC8313648, F1
Pathway figure: Peroxynitrite Biogenesis and Sensing Mechanism of pnGFP-Ultra
